Reaction: H+ + Deamino-NADH + Ubiquinone-1 <-> Deamino-NAD+ + Ubiquinol (SABIO-RK)

Plasmodium yoelii yoelii: NADH dehydrogenase (quinone) (EC 1.6.5.11).
  - H+ + Deamino-NADH + Ubiquinone-1 => Deamino-NAD+ + Ubiquinol; rate law Michaelis-Menten; pH 8, 25 °C; Vmax 2.517e-07 ± 1e-08 katal g^-1, concentration(Ubiquinone-1) 0.0001 M, concentration(Deamino-NADH) 0 to 0.0002 M, Km(Deamino-NADH) 5.84e-05 ± 5.7e-06 M, concentration(unknown compound) 0.006 mg/ml